Automatic matches of the figure's words to Homo sapiens gene names (unchecked): SHE, CAT, HRAS, FARP2, CDC42, RHOA, GSK3B, TRAF3, RHO

Caption: The Cytoskeletal Remodeling: FAK Signaling pathway is enriched for HeLa and TOV edge hits using PIPA but not node hits using HGA enrichment. Red indicators are HeLa siRNA hits and blue indicators are TOV hits. Both HeLa and TOV show significant enrichment of protein interactions connecting hits (p-value = 0.048 and p-value = 0.015 respectively). Different signaling branches in this pathway have lethal effects in the two different cell lines when perturbed, although both branches are annotated as associated with a cell growth phenotype. [GeneGo Metacore (2008)].
Paper: Knowledge based identification of essential signaling from genome-scale siRNA experiments. Armand Bankhead, et al. BMC Syst Biol. 2009;3:80-80. PMC2731733, Figure 5
Pathway figure: Cytoskeletal Remodeling: FAK Signaling pathway is enriched for HeLa and TOV edge hits using PIPA but not node hits using HGA enrichment
